Pue through different pathways
Molecular Mechanisms of Anticancer Activities of Puerarin. Bashir Ahmad, et al. Cancer Manag Res. 2020;12:79-90. PMC6956866, F2

Schematic model of Pue through different pathways. Pue increases ROS generation, which leads to MPP dissipation and modulation of mitochondrial protein, causing the release of Cyt-c into the cytoplasm. In the cytoplasm, Cyt-c activates AIF and caspase-3, −7, and −9. Pue also activates extrinsic apoptosis pathway by activating Fasl and caspase-8 and inhibiting survivin and XIAP pathway, which further activate caspase-3, −7, and −9. Activated caspase-3 causes DNA damage and induces cell apoptosis. The DNA damage causes the Pue-induced activation of p-53 and p21, which cause the arrest of the cell cycle at the G2/M phase. Pue also causes the arrest of the cell cycle at the G0G1 and S phases with unknown mechanism. In the PI3K/AKT/mTOR pathway, Pue inhibits PI3K, AKT, mTOR, and p70S6K; in the MEK-ERK pathway, Pue inhibits MEK and ERK1/2 as well as activates ERK through ROS generation and causes cell apoptosis. Furthermore, Pue activates P-38MAPK and JNK, which inhibit c-jun and P450 and cause the apoptosis of cancer cells.
